Ortholog: photosystem P840 reaction center iron-sulfur protein
KEGG ortholog K08941
Symbol: pscB

[Modules]
  Anoxygenic photosystem I (M00598)

[Functional classification]
  KEGG Orthology (KO) > Brite Hierarchies > Protein families: metabolism > Photosynthesis proteins
  Photosynthesis proteins > Anoxygenic photosystem > Green sulfur bacteria - Photosystem I related [OT] > Reaction center
